Enzyme: arylsulfatase (type I)
EC 3.1.6.1
Class: Hydrolases > Acting on ester bonds > Sulfuric-ester hydrolases
Systematic name: aryl-sulfate sulfohydrolase
Also called: sulfatase; nitrocatechol sulfatase; phenolsulfatase; phenylsulfatase; p-nitrophenyl sulfatase; arylsulfohydrolase; 4-methylumbelliferyl sulfatase; estrogen sulfatase; type I sulfatase; arylsulfatase

Reaction
an aryl sulfate + H2O = a phenol + sulfate

Reactions in KEGG
Sulfatide + H2O <=> Galactosylceramide + Sulfate (R04856)
Sulfatide + H2O <=> Galactosylceramide + Sulfate (R06280)
Aryl sulfate + H2O <=> Phenol + Sulfate (R01243)
Estrone 3-sulfate + H2O <=> Sulfate + Estrone (R03980)

Substrates
aryl sulfate; H2O

Products
phenol; sulfate

Pathways
Steroid hormone biosynthesis (map00140)
Sphingolipid metabolism (map00600)
Metabolic pathways (map01100)

Comment
Sulfatase enzymes are classified as type I, in which the key catalytic residue is 3-oxo-L-alanine, type II, which are non-heme iron-dependent dioxygenases, or type III, whose catalytic domain adopts a metallo-beta-lactamase fold and binds two zinc ions as cofactors. Arylsulfatases are type I enzymes, found in both prokaryotes and eukaryotes, with rather similar specificities. The key catalytic residue 3-oxo-L-alanine initiates the reaction through a nucleophilic attack on the sulfur atom in the substrate. This residue is generated by posttranslational modification of a conserved cysteine or serine residue by EC 1.8.3.7, formylglycine-generating enzyme, EC 1.1.98.7, serine-type anaerobic sulfatase-maturating enzyme, or EC 1.8.98.7, cysteine-type anaerobic sulfatase-maturating enzyme.

Orthologs
arylsulfatase (atsA, aslA, K01130): E. coli aslA

History
EC 3.1.6.1 created 1961, modified 2011, modified 2021

References
DODGSON KS et al. Studies on sulphatases.  13.  The hydrolysis of substituted phenyl sulphates by the arylsulphatase of Alcaligenes metalcaligenes. Biochem J 64:216-21 (1956) PMID:13363831
WEBB EC and MORROW PF. The activation of an arysulphatase from ox liver by chloride and other anions. Biochem J 73:7-15 (1959) PMID:13843260
ROY AB. The synthesis and hydrolysis of sulfate esters. Adv Enzymol Relat Subj Biochem 22:205-35 (1960) PMID:13744184
Roy AB. Sulphatases, lysosomes and disease. Aust J Exp Biol Med Sci 54:111-35 (1976) PMID:13772
Schmidt B et al. A novel amino acid modification in sulfatases that is defective in multiple sulfatase deficiency. Cell 82:271-8 (1995) PMID:7628016
Dierks T et al. Posttranslational formation of formylglycine in prokaryotic sulfatases by modification of either cysteine or serine. J Biol Chem 273:25560-4 (1998) PMID:9748219
